Acer saccharum pollen Drug Metabolism (SMP0128242)

Organism: Homo sapiens
Category: Metabolic

Compounds and other labels in the diagram:
Amino acids; Protein